Regulated entity: SSTR4
Type: protein
Organism: Homo sapiens
Identifier: P31391
Protein name: Somatostatin receptor type 4

Curated causal relations that act on it:
1. CORT (Cortistatin) up-regulates SSTR4 by binding.
  Evidence (PMID 11011067; Homo sapiens, neuron): Cortistatin is known to bind all five cloned somatostatin receptors and share many pharmacological and functional properties with somatostatin including the depression of neuronal activity.
2. SST (Somatostatin) up-regulates SSTR4 by binding.
  Evidence (PMID 10433861; Homo sapiens): The five receptor subtypes bind the natural SST peptides, SST-14 and SST-28, with low nanomolar affinity.
3. somatostatin (small molecule) up-regulates the activity of SSTR4 by chemical activation.
  Evidence (PMID 31160049; Homo sapiens; Ligand-GPCR dataset): Here we systematically quantified ligand-induced interactions between 148 GPCRs and all 11 unique G alpha subunit C-termini. For each receptor, we probed chimeric G alpha subunit activation via a transforming growth factor-alpha (TGF alpha) shedding response in HEK293 cells lacking endogenous Gq/11- and G12/13- signaling.   We defined positive coupling if any member of the subfamily scored LogRAi ≥ -1 and negative coupling if all of the members scored LogRAi < -1 (Figure 3A-B). ROC analysis gives AUC = 0.78 (Figure S4A) when considering high-confidence known coupling data and suggested a threshold of LogRAi ≥ -1.0 for defining true couplings.   The score associated to this interaction has a LogRAi ≥ -1.0.